RHEA:26405: aldehydo-D-ribose 5-phosphate + D-glyceraldehyde 3-phosphate + NH4(+) = pyridoxal 5'-phosphate + phosphate + 4 H2O + H(+)

Participants:
- aldehydo-D-ribose 5-phosphate [aldehydo-D-ribose 5-phosphate(2−)]: CHEBI:58273; formula C5H9O8P, charge -2; SMILES O=C[C@H](O)[C@H](O)[C@H](O)COP(=O)([O-])[O-]
- D-glyceraldehyde 3-phosphate [D-glyceraldehyde 3-phosphate(2−)]: CHEBI:59776; formula C3H5O6P, charge -2; SMILES O=C[C@H](O)COP(=O)([O-])[O-]
- NH4(+) [ammonium]: CHEBI:28938; formula H4N, charge 1; SMILES [NH4+]
- pyridoxal 5'-phosphate [pyridoxal 5'-phosphate(2−)]: CHEBI:597326; formula C8H8NO6P, charge -2; SMILES Cc1ncc(COP(=O)([O-])[O-])c(C=O)c1O
- phosphate [hydrogenphosphate]: CHEBI:43474; formula HO4P, charge -2; SMILES O=P([O-])([O-])O
- H(+) [hydron]: CHEBI:15378; formula H, charge 1; SMILES [H+]
- 4 x H2O [water]: CHEBI:15377; formula H2O, charge 0; SMILES O
Reaction SMILES (left to right): O=C[C@H](O)[C@H](O)[C@H](O)COP(=O)([O-])[O-].[H]C(=O)[C@H](O)COP(=O)([O-])[O-].[H][N+]([H])([H])[H]>>[H]C(=O)C1=C(COP(=O)([O-])[O-])C=NC(C)=C1O.O=P([O-])([O-])O.[H]O[H].[H]O[H].[H]O[H].[H]O[H].[H+]
Status: approved, chemically balanced.
Cross-references: MetaCyc RXN-12590; KEGG R10088
Comment: RHEA:26405 part of RHEA:31507

Literature: PMID:15771487, PMID:17159152, PMID:17189272, PMID:18260082, PMID:16030023, PMID:18271580
